MNXR134429: 1,2,3,5-Tetrahydroxybenzene:1,2,3-trihydroxybenzene hydroxytransferase

Reaction: 1,3,5-trihydroxybenzene = 1,2,3-trihydroxybenzene
Mass and charge balanced.
Compounds:
- 1,3,5-trihydroxybenzene (MNXM1769; chebi:16204), C6H6O3, charge 0, SMILES OC1=CC(O)=CC(O)=C1
- 1,2,3-trihydroxybenzene (MNXM1775; chebi:16164), C6H6O3, charge 0, SMILES OC1=CC=CC(O)=C1O
EC numbers: 1.97.1.2 (pyrogallol hydroxytransferase)

The same reaction in each source database:
- ModelSEED rxn02992 (1,2,3,5-Tetrahydroxybenzene:1,2,3-trihydroxybenzene hydroxytransferase; 1,2,3,5-Tetrahydroxybenzene:1,2,3-trihydroxybenzene; 1,2,3,5-tetrahydroxybenzene hydroxyltransferase; 1,2,3,5-tetrahydroxybenzene-pyrogallol hydroxyltransferase (transhydroxylase); 1,2,3,5-tetrahydroxybenzene:1,2,3-trihydroxybenzene hydroxyltransferase; 1,2,3,5-tetrahydroxybenzene:1,2,3-trihydroxybenzene hydroxytransferase; 1,2,3,5-tetrahydroxybenzene:pyrogallol transhydroxylase; R04297; hydroxytransferase; pyrogallol hydroxyltransferase; pyrogallol hydroxytransferase): Pyrogallol = Phloroglucinol
